CLIC4 complex
Rattus norvegicus, CORUM

Functions: anion transmembrane transporter activity; anion transport; ion channel activity; ion homeostasis; cellular ion homeostasis; extrinsic component of membrane; cell wall
Purification: coimmunoprecipitation;  affinity chromatography technologies;  mass spectrometry studies of complexes;  pull down
Reference: PMID 11563969

Subunits (7):
- Actb (actin, beta): Actin, cytoplasmic 1
- Ckb (creatine kinase B): Creatine kinase B-type 
- Clic4 (CLIC family member 4): Chloride intracellular channel protein 4
- Dnm2 (dynamin 2): Dynamin-2 
- Tuba1a (tubulin, alpha 1A): Tubulin alpha-1A chain
- Ywhae (tyrosine 3-monooxygenase/tryptophan 5-monooxygenase activation protein, epsilon): 14-3-3 protein epsilon 
- Ywhaz (tyrosine 3-monooxygenase/tryptophan 5-monooxygenase activation protein, zeta): 14-3-3 protein zeta/delta
